beta-caryophyllene biosynthetic gene cluster (FunBGCs FBGC00721)

Organism: Flammulina velutipes KACC42780

Genes, in cluster order
- fla8 (337 aa, +): terpene synthase Fla8

References: PMID 38606577